Chorismate biosynthesis in Desulforudis audaxviator (strain MP104C)

Class: Metabolic intermediate biosynthesis

Sub-pathway: chorismate from D-erythrose 4-phosphate and phosphoenolpyruvate
Step 3 of 7: 3-dehydroquinate dehydratase, gene aroQ (Daud_1003), UniProt B1I3B8, EC 4.2.1.10
  3-dehydroquinate = 3-dehydroshikimate + H2O [RHEA:21096]
  Function: Catalyzes a trans-dehydration via an enolate intermediate.
  Evidence for the pathway: by sequence model
Step 5 of 7: Shikimate kinase, gene aroK (Daud_0989), UniProt B1I3D6, EC 2.7.1.71
  shikimate + ATP = 3-phosphoshikimate + ADP + H(+) [RHEA:13121]
  Cofactors: Mg(2+)
  Location: Cytoplasm
  Function: Catalyzes the specific phosphorylation of the 3-hydroxyl group of shikimic acid using ATP as a cosubstrate.
  Evidence for the pathway: by sequence model
Step 6 of 7: 3-phosphoshikimate 1-carboxyvinyltransferase, gene aroA (Daud_1181), UniProt B1I3Z0, EC 2.5.1.19
  3-phosphoshikimate + phosphoenolpyruvate => 5-O-(1-carboxyvinyl)-3-phosphoshikimate + phosphate [RHEA:21256]
  Location: Cytoplasm
  Evidence for the pathway: by sequence model
Step 7 of 7: Chorismate synthase, gene aroC (Daud_0988), UniProt B1I3D5, EC 4.2.3.5
  5-O-(1-carboxyvinyl)-3-phosphoshikimate = chorismate + phosphate [RHEA:21020]
  Cofactors: FMNH2
  Evidence for the pathway: by sequence model
